CCL4: innate immunity interactions
Curated in InnateDB. Organism: Homo sapiens.

CCL4 interacts with CCBP2 (physical association). competition binding, ovary cell line, PMID 9405404
CCL4 interacts with CCR1 (physical association). biochemical, PMID 10910894; competition binding, pro-B cell, peripheral blood, PMID 12381680; biochemical, PMID 7545673
CCL4 interacts with CCR5 (physical association). competition binding, ovary cell line, PMID 10477718; experimental interaction detection, PMID 10498628; biochemical, PMID 9468473; biochemical, PMID 10477718; biochemical, PMID 9334377; competition binding, PMID 16467191; competition binding, epithelial cell, ovary, PMID 12427015
CEBPB interacts with CCL4 (transcriptional regulation). chromatin immunoprecipitation assay, neutrophil, PMID 24038085
CREB1 interacts with CCL4 (transcriptional regulation). chromatin immunoprecipitation assay, neutrophil, PMID 24038085
Ccbp2 interacts with CCL4 (physical association). competition binding, ovary cell line, PMID 9139699
Ccr1 interacts with CCL4 (physical association). competition binding, ovary cell line, PMID 9139699
Ccr3 interacts with CCL4 (physical association). competition binding, ovary cell line, PMID 9139699
Ccr5 interacts with CCL4 (physical association). competition binding, ovary cell line, PMID 9139699
Cleavage reaction involving CCL4 and CTSD (protein cleavage; CTSD as enzyme, CCL4 as enzyme target). cleavage assay, PMID 12651610
RELA interacts with CCL4 (physical association). chromatin immunoprecipitation assay, epithelial cell, hepatoma cell line, PMID 22030901